Curated chemical-gene interactions, Comparative Toxicogenomics Database
Organism: Homo sapiens

The compound affects the localization of protein:
- AIFM1, CYCS, ENDOG (PMID 20484155)

The compound results in increased activity of protein:
- CASP3, CASP9 (PMID 20484155)

The compound results in increased cleavage of protein:
- SPTAN1 (PMID 20484155)

Interactions in context:
- PD 150606 inhibits the reaction [the compound results in increased cleavage of SPTAN1 protein] (PMID 20484155)

Compound: 3,3',5,5'-tetrahydroxystilbene (MeSH C551466)
